Organisms with evidence: Stevia rebaudiana
Source: PlantCyc 17.0

Steps:
1. ent-kaurene + dioxygen + a reduced [NADPH-hemoprotein reductase] => ent-kaurenol + H2O + an oxidized [NADPH-hemoprotein reductase] (EC 1.14.13.78)
   enzyme: ent-kaurene oxidase [Arabidopsis thaliana], encoded by GA3 (AT5G25900); evidence: PMID 11722763, 9671797, 9952446. Note: The Arabidopsis GA3 gene was expressed in yeast and shown to encode for an enzyme (KO, ent-kaurene oxidase) catalyzing the three steps of the gibberellin biosynthesis pathway from ent-kaurene to ent-kaurenoic acid (KA). Those three steps, involving the sequential triple hydroxylation of the same carbon position (C-19 methyl group), go as follows: ent-kaurene to ent-kaurenol (step1) to ent-kaurenal (step2) to KA (step3).
   enzyme: ent-kaur-16-ene oxidase [Pisum sativum], encoded by KO1; evidence: PMID 14988475. Note: The Pisum sativum KO1 gene encodes a protein with ent-kaurene oxidase activity, as was shown by heterologously expressing the gene in Saccharomyces cerevisiae. Three dawrf mutant plants with defects in the PsKO1 gene have been isolated: lh-1, lh-2 and lh-3.
2. ent-kaurenol + a reduced [NADPH-hemoprotein reductase] + dioxygen => ent-kaurenal + an oxidized [NADPH-hemoprotein reductase] + H2O (EC 1.14.13.78)
   enzyme: ent-kaurene oxidase [Arabidopsis thaliana], encoded by GA3 (AT5G25900); evidence: PMID 11722763, 9671797, 9952446. Note: The Arabidopsis GA3 gene was expressed in yeast and shown to encode for an enzyme (KO, ent-kaurene oxidase) catalyzing the three steps of the gibberellin biosynthesis pathway from ent-kaurene to ent-kaurenoic acid (KA). Those three steps, involving the sequential triple hydroxylation of the same carbon position (C-19 methyl group), go as follows: ent-kaurene to ent-kaurenol (step1) to ent-kaurenal (step2) to KA (step3).
   enzyme: ent-kaur-16-en-19-ol oxidase [Pisum sativum], encoded by KO1; evidence: PMID 14988475. Note: The Pisum sativum KO1 gene encodes a protein with ent-kaurene oxidase activity, as was shown by heterologously expressing the gene in Saccharomyces cerevisiae. Three dawrf mutant plants with defects in the PsKO1 gene have been isolated: lh-1, lh-2 and lh-3.
3. ent-kaurenal + a reduced [NADPH-hemoprotein reductase] + dioxygen => ent-kaur-16-en-19-oate + an oxidized [NADPH-hemoprotein reductase] + H2O + H+ (EC 1.14.13.78)
   enzyme: ent-kaurene oxidase [Arabidopsis thaliana], encoded by GA3 (AT5G25900); evidence: PMID 11722763, 9671797, 9952446. Note: The Arabidopsis GA3 gene was expressed in yeast and shown to encode for an enzyme (KO, ent-kaurene oxidase) catalyzing the three steps of the gibberellin biosynthesis pathway from ent-kaurene to ent-kaurenoic acid (KA). Those three steps, involving the sequential triple hydroxylation of the same carbon position (C-19 methyl group), go as follows: ent-kaurene to ent-kaurenol (step1) to ent-kaurenal (step2) to KA (step3).
   enzyme: ent-kaur-16-en-19-al oxidase [Pisum sativum], encoded by KO1; evidence: PMID 14988475. Note: The Pisum sativum KO1 gene encodes a protein with ent-kaurene oxidase activity, as was shown by heterologously expressing the gene in Saccharomyces cerevisiae. Three dawrf mutant plants with defects in the PsKO1 gene have been isolated: lh-1, lh-2 and lh-3.
4. ent-kaur-16-en-19-oate + a reduced [NADPH-hemoprotein reductase] + dioxygen => steviol + an oxidized [NADPH-hemoprotein reductase] + H2O (EC 1.14.14)
   enzyme: ent-kaurenoic acid NADPH:oxygen oxidoreductase [Stevia rebaudiana], gene not recorded; evidence: PMID 8806729, 14561506, 17397883. Note: A NADPH-dependent oxidoreductase has been purified to apparent homogeneity from stroma obtained from leaf extracts of Stevia rebaudiana. The visible absorption spectrum indicated the protein to be a flavoprotein. The soluble ent-kaurenoic acid NADPH:oxygen oxidoreductase was able to hydroxylate ent-kaur-16-en-19-oate on C-13 of the C-ring forming steviol. These findings were questioned later on as the N-terminal sequence provided by failed to produce meaningful gene sequences in other laboratories. In 2007 the latter authors (Brandle, J., Richman, A.) filed a patent (published 2011) reporting various genes expressing ent-kaurenoic acid 13-hydroxyklase activities.

Genes (2): GA3, KO1

Pathway name: steviol biosynthesis

Identifier: PWY-7070
Pathway class: Diterpenoid Biosynthesis
Linked pathways: steviol -> steviol glucoside biosynthesis (rebaudioside A biosynthesis); ent-kaur-16-en-19-oate -> gibberellin A₁₂ biosynthesis
Expected taxonomic range: Spermatophyta
References: PMID 19000919, 19131254, 18329674, 8806729, 14561506, 17397883

Summary:
The diterpenoid steviol is the aglycone precursor of the sweet principles in Stevia rebaudiana representing the entry compound to the steviol glucoside biosynthesis. Steviol has been reported to show promise as cancer preventive agent in various in vitro anticancer tests [PMID 19131254], offer therapeuthic benefits through anti-inflammatory and immunomodulatory actions [PMID 19000919] and is involved in the regulation of plant growth processes [PMID 18329674] but is generally considered less efficient than the corresponding glucosides (see steviol glucoside biosynthesis (rebaudioside A biosynthesis)). The steviol biosynthesis shares at least four steps with the biosynthesis of the diterpenoid plant hormone gibberellin A12 (see GA12 biosynthesis). Therefore, the C-13 hydroxylation of ent-kaur-16-en-19-oate is not only the first committed step towards the formation of the various steviol glucosides by a number of glucosyltransferases but also an important divergence point away from the gibberellin biosynthesis. There has been some controversy with regard to the characterization of the ent-kaurenoic acid 13-hydroxylase. The enzyme was reported to have been purified to homogeneity from the stroma of Stevia rebaudiana and shown to catalyze the formation of steviol from ent-kaurenoic acid [PMID 8806729]. However, other authors, e.g. [PMID 14561506] [PMID 17397883] have argued that the nature of the reported enzyme is inconsistent with other oxidases in the pathway with regard to cell localization and that the reported N-terminal sequence used in other laboratories failed in cloning the gene or gene fragments. Instead a patent was filed from the above mentioned authors (Brandle, J., Richman, A.) that reported various genes with kaurenoic acid 13-hydroxylase activity. More research is needed to clarify the question whether or not one and/or the other of the reported genes and enzymes represent the kaurenoic acid 13-hydroxylase in question.
